L-arginine biosynthesis in Escherichia coli O45:K1 (strain S88 / ExPEC)

Class: Amino-acid biosynthesis

Regulator: Arginine repressor, gene argR (ECS88_3613), UniProt B7MBZ8
  Location: Cytoplasm
  Function: Regulates arginine biosynthesis genes.

Sub-pathway: L-ornithine from N(2)-acetyl-L-ornithine (linear)
Step 1 of 1: Acetylornithine deacetylase, gene argE (ECS88_4412), UniProt B7MI93, EC 3.5.1.16
  N(2)-acetyl-L-ornithine + H2O = L-ornithine + acetate [RHEA:15941]
  Cofactors: Zn(2+), Co(2+), glutathione
  Location: Cytoplasm
  Function: Catalyzes the hydrolysis of the amide bond of N(2)-acetylated L-amino acids. Cleaves the acetyl group from N-acetyl-L-ornithine to form L-ornithine, an intermediate in L-arginine biosynthesis pathway, and a branchpoint in the synthesis of polyamines.
  Evidence for the pathway: by sequence model

Sub-pathway: L-arginine from L-ornithine and carbamoyl phosphate
Step 1 of 3: Ornithine carbamoyltransferase, gene argI (ECS88_4841), UniProt B7MLQ9, EC 2.1.3.3
  carbamoyl phosphate + L-ornithine = L-citrulline + phosphate + H(+) [RHEA:19513]
  Location: Cytoplasm
  Function: Reversibly catalyzes the transfer of the carbamoyl group from carbamoyl phosphate (CP) to the N(epsilon) atom of ornithine (ORN) to produce L-citrulline.
  Evidence for the pathway: by sequence model
Step 2 of 3: Argininosuccinate synthase, gene argG (ECS88_3555), UniProt B7MB92, EC 6.3.4.5
  L-citrulline + L-aspartate + ATP = 2-(N(omega)-L-arginino)succinate + AMP + diphosphate + H(+) [RHEA:10932]
  Location: Cytoplasm
  Evidence for the pathway: by sequence model
Step 3 of 3: Argininosuccinate lyase, gene argH (ECS88_4415), UniProt B7MI96, EC 4.3.2.1
  2-(N(omega)-L-arginino)succinate = fumarate + L-arginine [RHEA:24020]
  Location: Cytoplasm
  Evidence for the pathway: by sequence model

Sub-pathway: N(2)-acetyl-L-ornithine from L-glutamate
Step 2 of 4: Acetylglutamate kinase, gene argB (ECS88_4414), UniProt B7MI95, EC 2.7.2.8
  N-acetyl-L-glutamate + ATP = N-acetyl-L-glutamyl 5-phosphate + ADP [RHEA:14629]
  Location: Cytoplasm
  Function: Catalyzes the ATP-dependent phosphorylation of N-acetyl-L-glutamate.
  Evidence for the pathway: by sequence model
